Kcnq2, Kcnq3 mouse PMID:24719109
Organism: Mus musculus
Type: Gene Ontology causal activity model

Steps, upstream to downstream:
1. activity of Kcnq2 [PMID 24719109]
   occurs in: pyramidal neuron [PMID 24719109]
   is causally upstream of or within determination of adult lifespan [PMID 24719109]

2. activity of Kcnq2 [PMID 24719109]
   occurs in: pyramidal neuron [PMID 24719109]
   is causally upstream of or within neuronal action potential [PMID 24719109]

3. activity of Kcnq2 [PMID 24719109]
   occurs in: pyramidal neuron [PMID 24719109]
   is causally upstream of or within establishment of cell polarity [PMID 24719109]

4. activity of Kcnq3 [PMID 24719109]
   occurs in: pyramidal neuron [PMID 24719109]
   is causally upstream of or within neuronal action potential [PMID 24719109]

5. activity of Kcnq2 [PMID 24719109]
   is causally upstream of or within step 6 (gene expression) [PMID 24719109]

6. gene expression
   input: Kcnq3 [PMID 24719109]; Kcnq5 [PMID 24719109]

7. activity of Kcnq2 [PMID 24719109]
   is causally upstream of or within action potential initiation [PMID 24719109]

Gene products: Kcnq2, Kcnq3, Kcnq5